Target: GATA4
Organism: Homo sapiens
Identifier: P43694
Protein name: Transcription factor GATA-4

Regulation collected from pathway and interaction resources:
- ZFPM2 (Zinc finger protein ZFPM2) inhibits GATA4 [HINT, HPRD, Lit-BM-17, SIGNOR, SPIKE; PMID 10801815, 11297508, 9927675, 18252717, 16713569]
- CDK4 (Cyclin-dependent kinase 4) activates (majority of sources) or inhibits GATA4 [PhosphoSite, REACH, SIGNOR, iPTMnet; PMID 21447557, 25241353]
- JARID2 (Protein Jumonji) inhibits GATA4 [BioGRID, HPRD, SIGNOR; PMID 22215809, 15542826]
- RHOA (Transforming protein RhoA) activates GATA4 [KEGG, REACH, Sparser; PMID 12878473, 22758628]
- SRF (Serum response factor) activates GATA4 [Cui2007, HINT, HPRD, Wang; PMID 11003651, 11158291]
- EP300 (Histone acetyltransferase p300) activates GATA4 [HPRD, Wang; PMID 11481322]
- MAPK1 (Mitogen-activated protein kinase 1) activates GATA4 [Sparser, Wang, iPTMnet, phosphoELM; PMID 11585926]
- MAPK3 (Mitogen-activated protein kinase 3) activates GATA4 [HPRD, PhosphoPoint, Wang, iPTMnet; PMID 11585926]
- PRKACA (cAMP-dependent protein kinase catalytic subunit alpha) acts on GATA4 [PhosphoSite, iPTMnet, phosphoELM; PMID 26946174]
- Signalling regulators without a cited paper, each activates GATA4: BMP10, BMP2, BMP4, BMP5, BMP7, BMPR1A, BMPR2, MAP3K7, SMAD1, SMAD4, SMAD5, SMAD6, SMAD9, SUMO1, TGFB1 [Wang]; CGN [KEGG]
- Signalling regulators without a cited paper, each inhibits GATA4: CHRD, NOG [Wang]; SLC39A3, SQSTM1 [KEGG]
- Signalling regulators without a cited paper, each acts on GATA4: PRKG1 [PhosphoSite]
- NANOG (Homeobox protein NANOG) represses transcription of GATA4 [GEREDB, ReMap, SIGNOR, TRRUST, DoRothEA confidence A; PMID 15983365, 16391521, 22795133]
- NKX2-5 (Homeobox protein Nkx-2.5) induces transcription of GATA4 [ARACNe-GTEx, GEREDB, SIGNOR, TRRUST, DoRothEA confidence A; PMID 15653675, 16137232, 19479054]
- AR (Androgen receptor) regulates transcription of GATA4 [HTRIdb; PMID 20610535]
- ATRX (Chromatin remodeler ATRX) represses transcription of GATA4 [SIGNOR; PMID 22021382]
- ERG (Transcriptional regulator ERG) induces transcription of GATA4 [ExTRI, NTNU.Curated; PMID 22056786]
- ETS1 (Protein C-ets-1) induces transcription of GATA4 [ExTRI, NTNU.Curated, PAZAR, DoRothEA confidence D; PMID 22056786]
- HAND2 (Heart- and neural crest derivatives-expressed protein 2) induces transcription of GATA4 [TRRUST, DoRothEA confidence D; PMID 11994297]
- HEY1 (Hairy/enhancer-of-split related with YRPW motif protein 1) represses transcription of GATA4 [ExTRI, TRRUST, DoRothEA confidence D; PMID 16199874]
- HEY2 (Hairy/enhancer-of-split related with YRPW motif protein 2) represses transcription of GATA4 [TRRUST, DoRothEA confidence D; PMID 16199874]
- HYDIN (Axonemal central pair apparatus protein HYDIN) induces transcription of GATA4 [SIGNOR; PMID 32376282]
- MYC (Myc proto-oncogene protein) induces transcription of GATA4 [ExTRI, TRRUST, DoRothEA confidence D; PMID 23239811]
- POU5F1 (POU domain, class 5, transcription factor 1) represses transcription of GATA4 [ReMap, SIGNOR, DoRothEA confidence D; PMID 22795133]
- SOX7 (Transcription factor SOX-7) induces transcription of GATA4 [ExTRI, NTNU.Curated; PMID 15542856]
- ZBED1 (E3 SUMO-protein ligase ZBED1) represses transcription of GATA4 [SIGNOR; PMID 22021382]
- hsa-miR-1-3p targets the mRNA of GATA4 [miR2Disease, miRTarBase; PMID 19188439]
- hsa-miR-200b-3p targets the mRNA of GATA4 [miRTarBase; PMID 23558708]
- hsa-miR-200c targets the mRNA of GATA4 [miRTarBase; PMID 24365599]
- hsa-miR-26b-5p targets the mRNA of GATA4 [miRTarBase; PMID 22219180]
- Phosphorylation at Ser105 by CDK4 [PhosphoSite, SIGNOR; PMID 21447557]; MAPK1 [KEA, Sparser; PMID 11585926]
- Phosphorylation at Ser160 by CDK4 [REACH, SIGNOR; PMID 25241353]
- Phosphorylation at Ser262 by PRKACA [PhosphoSite, phosphoELM]; PRKG1 [PhosphoSite]
- Binding partners, no direction known: ATF2 [Cui2007, Wang]; CLDN24 [KEGG]; DDX25 [KEGG]; IL1A [KEGG]; NFATC1 [Cui2007, Wang]; NKX2-5 [Cui2007, HINT, HPRD, Wang; PMID 10075728, 10948187, 15542826, 9312027]; SP1 [BioGRID, HINT; PMID 21184844, 14988427]; THRB [KEGG]; TRAF3IP2 [KEGG]; TRB [KEGG]; TRB [KEGG]

Intercellular roles and location: intracellular